10 reactions in ModelSEED biochemistry, ordered through shared intermediates.

1. rxn04390 | UDP-glucose:anthocyanidin 3-O-D-glucosyltransferase | UDP-glucose + IdB 1027 <=> UDP + Cyanidin 3-O-glucoside | EC 2.4.1.115
2. rxn07111 | R06544 | 4-Coumaroyl-CoA + Cyanidin 3-O-glucoside <=> CoA + Cyanidin 3-O-(6-O-p-coumaroyl)glucoside | EC 2.3.1.-, 2.3.1.215
3. rxn41346 | unnamed reaction | UDP-xylose + Cyanidin 3-O-(6-O-p-coumaroyl)glucoside <=> UDP + 2 H+ + cyanidin 3-O-[2"-O-xylosyl) 6"-O-(p-coumaroyl) glucoside | EC 2.4.2.-; dG'0 -12.4 +/- 0.5 kcal/mol (eQuilibrator)
4. rxn47241 | unnamed reaction | UDP-glucose + cyanidin 3-O-[2"-O-xylosyl) 6"-O-(p-coumaroyl) glucoside => UDP + arabidopsis anthocyanin A3
5. rxn42456 | unnamed reaction | Malonyl-CoA + arabidopsis anthocyanin A3 <=> CoA + arabidopsis anthocyanin A5 | dG'0 0.7 +/- 0.6 kcal/mol (eQuilibrator)
6. rxn43743 | unnamed reaction | 1-O-Sinapoyl-beta-D-glucose + arabidopsis anthocyanin A5 <=> D-Glucose + arabidopsis anthocyanin A9 | dG'0 -0.1 +/- 0.6 kcal/mol (eQuilibrator)
7. rxn46332 | cyanidin 3-O-[2"-O-(2"'-O-(sinapoyl) xylosyl) 6"-O-(p-O-(glucosyl)-p-coumaroyl) glucoside] 5-O-[6""-O-(malonyl) glucoside] acylglucose glucosyltransferase | 1-O-Sinapoyl-beta-D-glucose + arabidopsis anthocyanin A9 => H+ + Sinapate + cyanidin 3-O-[2-O-(2-O-(sinapoyl)-bata-D-xylopyranosyl) 6-O-(4-O-(beta-D-glucopyranosyl)-p-coumaroyl-bata-D-glucopyranoside] 5-O-[6-O-(malonyl) bata-D-glucopyranoside]
8. rxn26529 | RXN1F-775.c | IdB 1027 + UDP-GLUCOSE <=> UDP + Cyanidin 3-O-glucoside | EC 2.4.1.115
9. rxn44863 | unnamed reaction | UDP-xylose + Cyanidin 3-O-glucoside <=> UDP + H+ + cyanidin 3-O-[2"-O-(xylosyl)] glucoside | dG'0 -2.3 +/- 0.5 kcal/mol (eQuilibrator)
10. rxn42077 | unnamed reaction | 4-Coumaroyl-CoA + cyanidin 3-O-[2"-O-(xylosyl)] glucoside <=> CoA + H+ + cyanidin 3-O-[2"-O-xylosyl) 6"-O-(p-coumaroyl) glucoside

Name of this MetaCyc pathway: anthocyanidin modification (Arabidopsis)
Classes: Anthocyanin Biosynthesis; Flavonoid Biosynthesis; Phenylpropanoid Derivative Biosynthesis; Secondary Metabolite Biosynthesis